Complex: Cask-Grip1-Prkce-Rgs4-Gria2 complex
Species: Rattus norvegicus
Database: CORUM
Description: The associations between CASK, PKCepsilon, and RGS4 were up-regulated in the adult brain compared with postnatal day 11 rat brain. In contrast, the associations of CASK with Mint1, GRIP1, and GluR2/3 were down-regulated in the adult brain. These results suggest that CASK protein complex is developmentally regulated by unknown signals.
Functions: neurotransmitter metabolic process
Cell line: brain
Purification: coimmunoprecipitation; mass spectrometry studies of complexes
Reference: PMID 17084383

Subunits (5):
- Prkce (protein kinase C, epsilon): Protein kinase C epsilon type 
- Rgs4 (regulator of G-protein signaling 4): Regulator of G-protein signaling 4
- Cask (calcium/calmodulin dependent serine protein kinase): Peripheral plasma membrane protein CASK
- Gria2 (glutamate ionotropic receptor AMPA type subunit 2): Glutamate receptor 2
- Grip1 (glutamate receptor interacting protein 1): Glutamate receptor-interacting protein 1
